Possible Homo sapiens genes, matched automatically to the figure's text: APC, CD86, CD80, TLR2
Possible Mus musculus genes, matched automatically to the figure's text: Apc, Cd86, Cd80, Tlr2

Caption: Brucella can inhibit the secretion of IL-2 by antigen presenting cells, and then prevent natural killer cells (NK) from secreting inflammatory factors such as IFN-γ and TNF-α. Brucella can also inhibit IFN-γ mediated phagocytosis to escape the killing of immune system. Brucella affects the maturation of DC by blocking TLR2 receptor pathway, and interferes with the establishment of Th1 immune response by inhibiting macrophages to reduce IL-12 secretion and preventing DC from activating T-lymphocytes.
Paper: The Mechanism of Facultative Intracellular Parasitism of Brucella. Hanwei Jiao, et al. Int J Mol Sci. 2021 Apr;22(7):3673. PMC8036852, F3
Pathway figure: Brucella can inhibit the secretion of IL-2 by antigen presenting cells, and then prevent natural killer cells (NK) from secreting inflammatory factors such as IFNG and TNFA
